Caption: Schematic presentation of the ornithine pathway during L-proline synthesis which occurs in mitochondria and cytoplasm/chloroplast. Synthesis of L-proline occurs in the cytosol as well as in the chloroplast, while L-proline degradation is implemented in the mitochondrion.
Paper: Regulation of L-proline biosynthesis, signal transduction, transport, accumulation and its vital role in plants during variable environmental conditions. Mukesh Meena, et al. Heliyon. 2019 Dec;5(12):e02952. PMC6909094, F3
Pathway figure: Schematic presentation of the ornithine pathway during L-proline synthesis which occurs in mitochondria and cytoplasm/chloroplast
